Class: protein

Members:
- CD22: CD22 (CD22 molecule)
- sialic acid binding Ig like lectin 15: SIGLEC15 (sialic acid binding Ig like lectin 15)

Target family: SIGLECs (conserved)